Organism: Homo sapiens

Ligands in cell-cell communication lists:
- [this receptor] (Protocadherin gamma-A12): listed by CellChatDB v2, ConnectomeDB2025; PCDH signalling; cell-cell contact; inferred from the human pair; PMID 35253643, 32694982, 25171406
- PCDHA10 (Protocadherin alpha-10): listed by NicheNet v2
- PCDHA2 (Protocadherin alpha-2): listed by NicheNet v2

Receptor: PCDHGA12
Protein name: Protocadherin gamma-A12